Compound: 4,4'-Diapolycopene-4,4'-dioate
KEGG compound C21770

## Properties
* Formula: C30H36O4
* Exact mass: 460.2614
* Mol weight: 460.60

## Reactions
* 4,4'-Diapolycopenedial + 2 H2O + 2 Acceptor <=> 4,4'-Diapolycopene-4,4'-dioate + 2 Reduced acceptor (R11914, EC 1.2.99.10)

## Pathways
* Carotenoid biosynthesis (map00906)
* Biosynthesis of secondary metabolites (map01110)

## Classification
* Lipids > PR  Prenol lipids > PR01 Isoprenoids > PR0106 C30 isoprenoids (triterpenes) > PR010601 Acyclic triterpenoids

## Cross-references
* PubChem: 354339115
* LIPIDMAPS: LMPR0106010056
